SPRED2 (Homo sapiens): relations recorded in Comparative Toxicogenomics Database
Pathway Commons computed the links between genes from records about chemicals. Many just mean that two genes share a chemical or a treatment in the cited papers.

SPRED2 has its expression controlled by NOG [PMID 27188386].
SPRED2 is affected by (-)-epigallocatechin 3-gallate [PMID 22079256]; 17beta-estradiol [PMID 19167446, 20068009, 23019147, 31614463, 32145629]; 2,2',4,4'-Tetrabromodiphenyl ether [PMID 32653021]; 2-methylcholine [PMID 21179406]; 2-palmitoylglycerol [PMID 37199045]; CGP 52608 [PMID 28238834]; Enterolactone [PMID 19167446]; FR900359 [PMID 37730182]; Lactic Acid [PMID 30851411]; Silver [PMID 27131904, 28959546]; Zinc deficiency [PMID 18593933]; aflatoxin B1 [PMID 20106945, 27153756]; atrazine [PMID 22378314]; azoxystrobin [PMID 33512557]; benzo[a]pyrene [PMID 32234424]; benzo[a]pyrene diol epoxide I [PMID 19150397, 20382639]; benzoates [PMID 29472718]; bisphenol A [PMID 31601247]; bisphenol F [PMID 31601247]; butanal [PMID 26079696]; cadmium atom [PMID 35301059]; caffeine [PMID 35688186]; carbamazepine [PMID 25979313]; coumestrol [PMID 19167446]; crocidolite asbestos [PMID 17331233].
SPRED2 is affected by cyclosporin A [PMID 20106945]; deguelin [PMID 33512557]; dicrotophos [PMID 28302478]; divanadium pentaoxide [PMID 17459161]; dorsomorphin [PMID 27188386]; doxorubicin [PMID 29803840]; formaldehyde [PMID 20655997]; fulvestrant [PMID 31601247]; isotretinoin [PMID 20436886]; lead(0) [PMID 19921347]; leflunomide [PMID 28988120]; methyl methanesulfonate [PMID 23649840]; methylmercury chloride [PMID 28001369]; paracetamol [PMID 21420995, 29067470, 33387578]; potassium chromate [PMID 22079256]; sulforaphane [PMID 31838189]; sunitinib [PMID 31533062]; tert-butyl hydroperoxide [PMID 15336504]; thifluzamide [PMID 33512557]; trichostatin A [PMID 24935251, 26272509, 27188386]; tunicamycin [PMID 29453283]; urethane [PMID 28818685]; valproic acid [PMID 24935251, 29154799].
SPRED2 is in a complex with RORA.